EEF1A2 (eukaryotic translation elongation factor 1 alpha 2)
Homo sapiens, PhosphoSitePlus regulatory sites

Protein type: Translation; Translation elongation
UniProt: Q05639

Modified sites with a known effect (5):
- S21 phosphorylation: GHVDSGKsTTTGHLI | domain GTP_EFTU | function: protein degradation; ubiquitination | process: apoptosis, induced | PMID 22378069
- K55 monomethylation: EMGKGSFkYAWVLDK | domain GTP_EFTU | function: molecular association, regulation | protein binding: L3MBTL iso4 (induced) | PMID 23583077
- K55 dimethylation: EMGKGSFkYAWVLDK | domain GTP_EFTU | function: molecular association, regulation | protein binding: L3MBTL iso4 (induced) | PMID 23583077
- S205 phosphorylation: GDNMLEPsPNMPWFK | domain GTP_EFTU | function: protein degradation; molecular association, regulation | note: increased association with polysomes and  newly synthesized polypeptides (NSPs) | PMID 23608534
- S358 phosphorylation: GQISAGYsPVIDCHT | domain GTP_EFTU_D3 | function: protein degradation; molecular association, regulation | process: neural plasticity; cell growth, inhibited; cytoskeletal reorganization; translation, inhibited | protein binding: FLNB (induced); SHRM (disrupted); CAPZB iso1 (induced); EEF1G (disrupted); RHOA (induced); EEF1A1 (disrupted); VARS (disrupted); ACTG1 (disrupted); CARS (disrupted); eEF1B (disrupted); ACTN4 (induced) | PMID 23608534; 34257105
